Type: protein
Organism: Homo sapiens

Curated causal relations that act on it:
- Ub:E2 (complex: E2 conjugating enzyme, Ubiquitin) up-regulates the activity of [this protein] by ubiquitination.
  Evidence (PMID 34199813; Homo sapiens): The ubiquitination process is mediated sequentially by three classes of enzymes consisting of a Ub-activating enzyme E1, a Ub-conjugating enzyme E2, and a Ub ligase E3. Ub is first activated by E1 in an adenosine 5′-triphosphate (ATP)-dependent manner t

Regulated entity: TRIP12
Identifier: Q14669
Protein name: E3 ubiquitin-protein ligase TRIP12